Regulon: PhnF regulon
Species: Bradyrhizobium sp. BTAi1
Database: RegPrecise 3
Biological process: Phosphonate utilization
Regulator family: GntR/Others
Regulator locus tag: BBta_5849
Regulog: PhnF - Rhizobiales
Regulator type: Transcription factor
Regulation mode: repressor
Size: 9 genes in 2 operons
Method: comparative genomics reconstruction; positions are relative to the first gene's start codon

Regulated operons:
Operon phnF
  Site: TTGTCTATGATAATAGACAA at -91 (score 6.4)
  phnF (BBta_5849): Transcriptional regulator for phosphonate utilization, GntR family
Operon phnG-phnH-phnI-phnJ-phnK-phnL-phnM-phnN
  Site: TTGTCTATTATCATAGACAA at -72 (score 6.4)
  phnG (BBta_5848): Methylphosphonate degradation complex, carbon-phosphorus lyase subunit PhnG
  phnH (BBta_5847): Methylphosphonate degradation complex, carbon-phosphorus lyase subunit PhnH
  phnI (BBta_5846): Methylphosphonate degradation complex, carbon-phosphorus lyase subunit PhnI
  phnJ (BBta_5845): Methylphosphonate degradation complex, carbon-phosphorus lyase subunit PhnJ
  phnK (BBta_5844): Methylphosphonate degradation complex, carbon-phosphorus lyase subunit PhnK
  phnL (BBta_5843): Methylphosphonate degradation complex, carbon-phosphorus lyase subunit PhnL
  phnM (BBta_5842): Alpha-D-ribose-1-methylphosphonate-5-triphosphate hydrolase
  phnN (BBta_5841): Ribose 1,5-bisphosphokinase activity (phosphoribosyl diphosphate forming)
